# SACE_6121 regulon

Organism: Frankia sp. EAN1pec
Source: RegPrecise 3
Regulator type: Transcription factor
Size: 2 genes in 1 operons
Method: comparative genomics reconstruction; positions are relative to the first gene's start codon

Regulated operons:
Operon SACE_6121-SCO3813
  Site: TGGTGCTAATAATACTAGCACTA at -22 (score 5.3)
  SACE_6121 (Franean1_4641): Transcriptional regulator, GntR family
  SCO3813 (Franean1_4640): putative membrane protein

Biological process: Multidrug efflux
Regulator family: GntR/Others
Regulator locus tag: Franean1_4641
Regulog: SACE_6121 - Frankineae/Propionibacterineae/Pseudonocardiaceae
